Type: chemical
Organism: Homo sapiens

Targets:
[this chemical] down-regulates the activity of F2 by chemical inhibition. PMID 1290488

Regulator: bivalirudin
Identifier: CHEBI:59173